WASL
Type: protein
Organism: Homo sapiens
Identifier: O00401
Protein name: Actin nucleation-promoting factor WASL

Curated causal relations that act on it:
- CDC42 (Cell division control protein 42 homolog) up-regulates the activity of WASL by binding.
  Evidence (PMID 10219243; Homo sapiens): In the presence of Cdc42 and PI(4,5)P2, the potency of N-WASP was increased to a level approaching that of GST-VCA, suggesting that N-WASP was fully activated by the two molecules.
- NCK1 (SH2/SH3 adapter protein NCK1) up-regulates WASL by binding.
  Evidence (PMID 11340081; Homo sapiens): Nck and cdc42 activate n-wasp by redundant mechanisms.
- NEB (Nebulin) up-regulates WASL by binding.
  Evidence (PMID 21798082; Homo sapiens): Igf1-akt signaling, by inhibiting gsk3b, allows the interaction of n-wasp with the unphosphorylated nebulin;the consequent recruitment of n-wasp to the z-disk promotes actin nucleation and elongation of actin filaments.
- WIPF1 (WAS/WASL-interacting protein family member 1) up-regulates the activity of WASL by binding.
  Evidence (PMID 10878810; Homo sapiens): Recruitment of N-WASP to vaccinia is mediated by WASP-interacting protein (WIP), whereas in Shigella WIP is recruited by N-WASP. Our observations show that vaccinia and Shigella activate the Arp2/3 complex to achieve actin-based motility, by mimicking either the SH2/SH3-containing adaptor or Cdc42 signalling pathways to recruit the N-WASP-WIP complex.
- phosphatidylinositol bisphosphate (small molecule) up-regulates the activity of WASL by chemical activation.
  Evidence (PMID 10219243; Homo sapiens): In the presence of Cdc42 and PI(4,5)P2, the potency of N-WASP was increased to a level approaching that of GST-VCA, suggesting that N-WASP was fully activated by the two molecules.
- ABL1 (Tyrosine-protein kinase ABL1) up-regulates the activity of WASL by phosphorylation at Tyr175 (EITTNRFyGPQVNNI), Tyr256 (RETSKVIyDFIEKTG).
  Evidence (PMID 16199863; in vitro): Abl phosphorylates N-WASP on tyrosines 175 and 256. Phosphorylation at this site stabilizes the active conformation of N-WASP, resulting in comet tail elongation.
- PTK2 (Focal adhesion kinase 1) up-regulates the activity of WASL by phosphorylation.
  Evidence (PMID 24290759; Homo sapiens): In addition, FAK can phosphorylate N-WASP and promote actin polymerization, and inhibition of FAK kinase activity suppresses N-WASP activity.
- SRC (Proto-oncogene tyrosine-protein kinase Src) up-regulates the activity of WASL by phosphorylation.
  Evidence (PMID 15791211; Homo sapiens): An Src family tyrosine kinase, v-Src, phosphorylates and activates N-WASP.
- TNK2 (Activated CDC42 kinase 1) up-regulates the activity of WASL by phosphorylation.
  Evidence (PMID 31769754; Homo sapiens): Because TNK2 phosphorylation of WASL increases its actin nucleation activity ( xref ), we reasoned that it might be possible to complement the TNK2 deficiency by overexpression of WASL. For NCK1, based on its reported binding to WASL and TNK2, we hypothesized that its function is to recruit WASL to TNK2, which could then activate WASL via phosphorylation ( xref ; xref ).
- PTPN2 (Tyrosine-protein phosphatase non-receptor type 2) down-regulates WASL by dephosphorylation at Tyr256 (RETSKVIyDFIEKTG).
  Evidence (PMID 16293614; Homo sapiens): Similarly, the t cell phosphatase has a 30-fold lower kcat/km toward autoinhibited p-n-wasp than toward the isolated p-gbd, and again this effect is largely reversed by that cdc42
- ABL1 (Tyrosine-protein kinase ABL1) acts, with unknown effect, on WASL by phosphorylation at Tyr175 (EITTNRFyGPQVNNI).
  Evidence (PMID 16199863; Mus musculus): Mutation of both tyrosines 175 and 256 to phenylalanine was required to abolish Abl-mediated phosphorylation of N-WASP in the presence of Grb2 [ ] suggesting that phosphorylation at tyrosine 175 is not critical for comet tail formation by Shigella